Adenosylcobalamin biosynthesis in Haloquadratum walsbyi (strain DSM 16790 / HBSQ001)

Class: Cofactor biosynthesis

Member: Putative cobalt transport protein CbiM, gene cbiM (HQ_1835A), UniProt Q18J48
  Location: Cell membrane; Multi-pass membrane protein
  Function: Part of the energy-coupling factor (ECF) transporter complex CbiMNOQ involved in cobalt import.
  Evidence for the pathway: by sequence model

Sub-pathway: adenosylcobalamin from cob(II)yrinate a,c-diamide
Step 7 of 7: Adenosylcobinamide-GDP ribazoletransferase, gene cobS (HQ_1410A), UniProt Q18KB3, EC 2.7.8.26
  alpha-ribazole + adenosylcob(III)inamide-GDP = adenosylcob(III)alamin + GMP + H(+) [RHEA:16049]
  alpha-ribazole 5'-phosphate + adenosylcob(III)inamide-GDP = adenosylcob(III)alamin 5'-phosphate + GMP + H(+) [RHEA:23560]
  Cofactors: Mg(2+)
  Location: Cell membrane; Multi-pass membrane protein
  Evidence for the pathway: by sequence model
